Dimethylallyl diphosphate biosynthesis in Wolbachia sp. subsp. Drosophila simulans (strain wRi)

Class: Isoprenoid biosynthesis

Sub-pathway: dimethylallyl diphosphate from (2E)-4-hydroxy-3-methylbutenyl diphosphate
Step 1 of 1: 4-hydroxy-3-methylbut-2-enyl diphosphate reductase, gene ispH (WRi_012440), UniProt C0R4T5, EC 1.17.7.4
  isopentenyl diphosphate + 2 oxidized [2Fe-2S]-[ferredoxin] + H2O = (2E)-4-hydroxy-3-methylbut-2-enyl diphosphate + 2 reduced [2Fe-2S]-[ferredoxin] + 2 H(+) [RHEA:24488]
  dimethylallyl diphosphate + 2 oxidized [2Fe-2S]-[ferredoxin] + H2O = (2E)-4-hydroxy-3-methylbut-2-enyl diphosphate + 2 reduced [2Fe-2S]-[ferredoxin] + 2 H(+) [RHEA:24825]
  Cofactors: [4Fe-4S] cluster
  Function: Catalyzes the conversion of 1-hydroxy-2-methyl-2-(E)-butenyl 4-diphosphate (HMBPP) into a mixture of isopentenyl diphosphate (IPP) and dimethylallyl diphosphate (DMAPP). Acts in the terminal step of the DOXP/MEP pathway for isoprenoid precursor biosynthesis.
  Evidence for the pathway: by sequence model
